Biosynthesis of N-acyloxyacyl lysine in Raoultella ornithinolytica 10-5246

Organism: Raoultella ornithinolytica 10-5246 (NCBI taxon 883121)
Biosynthetic class: other
Locus: AGDM01000017.1, positions 11835-14711
Annotation: completeness unknown, quality questionable.

Compounds
- N-acyloxyacyl lysine

Genes, in cluster order
- HMPREF9690_00879 (EHT12133.1; 572 aa, - strand): hypothetical protein. predicted role: biosynthetic, additional
- HMPREF9690_00880 (EHT12134.1; 324 aa, - strand): delta-aminolevulinic acid dehydratase

References: PMID 28854168